PTPRA: pathway-derived functional interactions
Reactome functional interaction network. Organism: Homo sapiens.

- PTPRA acts on [activation] INS, INSR.
- PTPRA acts on [catalysis, same complex, shared input] FYN, NCAM1, SPTA1, SPTAN1, SPTB, SPTBN1, SPTBN2, SPTBN4, SPTBN5.
- PTPRA acts on [catalysis] HRAS, KRAS, NRAS.
- PTPRA acts on and is acted on by [activation, catalysis] SRC.
- PTPRA is acted on by [catalysis, same complex, shared input] PTK2.
- PTPRA is functionally linked, without direction, to [same complex, shared input] GRB2, SOS1.
- PTPRA is functionally linked, without direction, to [same reaction] FN1, ITGA4, ITGB1, VCAM1.